MNXR179121: isochorismatase

Reaction: pyruvate + 2,3-Dihydro-2,3-dihydroxybenzoate = isochorismate + H2O
Not balanced or not checked.
EC numbers: 3.3.2.1 (isochorismatase)

The same reaction in each source database:
- ModelSEED rxn30034 (isochorismatase; ICHORT): H2O + Isochorismate = Pyruvate + 2,3-Dihydro-2,3-dihydroxybenzoate
